An enzyme

Reaction
an ornithine lipid + 2-oxoglutarate + O2 = a 2-hydroxyornithine lipid + succinate + CO2

Reactions in KEGG
Ornithine lipid + 2-Oxoglutarate + Oxygen <=> 2-Hydroxyornithine lipid + Succinate + CO2 (R11948)

Substrates
ornithine lipid; 2-oxoglutarate; O2

Products
2-hydroxyornithine lipid; succinate; CO2

This enzyme is ornithine lipid ester-linked acyl 2-hydroxylase.
EC 1.14.11.58
Class: Oxidoreductases > Acting on paired donors, with incorporation or reduction of molecular oxygen > With 2-oxoglutarate as one donor, and incorporation of one atom of oxygen into each donor
Systematic name: ornithine lipid,2-oxoglutarate:oxygen oxidoreductase (ester-linked acyl 2-hydroxylase)
Also called: olsC (gene name)

Comment
The enzyme, characterized from the bacterium Rhizobium tropici, catalyses the hydroxylation of C-2 of the fatty acyl group that is ester-linked to the 3-hydroxy position of the amide-linked fatty acid.

Orthologs
ornithine lipid ester-linked acyl 2-hydroxylase (olsC, K22616)

History
EC 1.14.11.58 created 2018

References
Rojas-Jimenez K et al. A ClC chloride channel homolog and ornithine-containing membrane lipids of Rhizobium tropici CIAT899 are involved in symbiotic efficiency and acid tolerance. Mol Plant Microbe Interact 18:1175-85 (2005) PMID:16353552
Vences-Guzman MA et al. Hydroxylated ornithine lipids increase stress tolerance in Rhizobium tropici CIAT899. Mol Microbiol 79:1496-514 (2011) PMID:21205018
